MNXR102971: Phospholipase A1 (phosphatidate, n-C16:1) (periplasm)

Reaction: (9Z)-hexadecenoate + 2-hexadec-9-enoyl-sn-glycerol 3-phosphate = 1,2-dihexadec-9-enoyl-sn-glycerol 3-phosphate + H2O
Not balanced or not checked.
Compounds:
- (9Z)-hexadecenoate (MNXM1107900; chebi:32372), C16H29O2, charge -1, SMILES CCCCCC/C=C\CCCCCCCC(=O)[O-]
- 2-hexadec-9-enoyl-sn-glycerol 3-phosphate (MNXM5464; biggM:2hdec9eg3p)
- 1,2-dihexadec-9-enoyl-sn-glycerol 3-phosphate (MNXM90510; biggM:pa161), C35H64O8P, charge -1, SMILES CCCCCCC=CCCCCCCCC(=O)OCC(COP(=O)([O-])O)OC(=O)CCCCCCCC=CCCCCCC
- H2O (WATER; mnx:WATER), H2O, charge 0, SMILES [H]O[H]

The same reaction in each source database:
- BiGG PLIPA1A161pp (Phospholipase A1 (phosphatidate, n-C16:1) (periplasm)): 2-hexadec-9-enoyl-sn-glycerol 3-phosphate + Hexadecenoate (n-C16:1) = H2O H2O + 1,2-dihexadec-9-enoyl-sn-glycerol 3-phosphate
